One subsystem of Ankrah2021 - Genome scale metabolic model of Drosophila gut microbe Acetobacter pomorum (BioModels MODEL2002040003), a genome-scale metabolic model of Acetobacter pomorum: 2 reactions and 2 genes.

reaction | equation | compartment | EC | gene rule | PMID
Cytidylate kinase (CMP) | ATP + CMP <=> ADP + CDP | cytoplasm | 2.7.4.14 | ApDm4_0101 | -
Nucleoside-diphosphate kinase (ATP:CDP) | ATP + CDP <=> ADP + CTP | cytoplasm | 2.7.4.6 | ApDm4_1049 | -

Subsystem: Pyrimidine metabolism (CMP phosphorylation)